MNXR102921: Phospholipid: diacylglycerol acyltransferase (18:1(11Z))

Reaction: 1,2-Diacyl-sn-glycerol (1-octadecanoyl,2-(9Z)-octadecenoyl, 18:0/18:1(9Z)) + 1-hexadecanoyl,2-(11Z)-octadecenoyl-sn-glycerol 3-phosphate = Triacylglycerol (18:0/18:1(9Z)/18:1(11Z)) + 1-hexadecanoyl-sn-glycero-3-phosphate
Not balanced or not checked.
Compounds:
- 1,2-Diacyl-sn-glycerol (1-octadecanoyl,2-(9Z)-octadecenoyl, 18:0/18:1(9Z)) (MNXM145575; biggM:12dgr1801819Z)
- 1-hexadecanoyl,2-(11Z)-octadecenoyl-sn-glycerol 3-phosphate (MNXM145834; biggM:pa16018111Z)
- Triacylglycerol (18:0/18:1(9Z)/18:1(11Z)) (MNXM728761; biggM:tag1801819Z18111Z)
- 1-hexadecanoyl-sn-glycero-3-phosphate (MNXM732965; chebi:57518), C19H37O7P, charge -2, SMILES CCCCCCCCCCCCCCCC(=O)OC[C@@H](O)COP(=O)([O-])[O-]

The same reaction in each source database:
- BiGG PLDAGAT1801819Z18111Z1 (Phospholipid: diacylglycerol acyltransferase (18:1(11Z))): 1-hexadecanoyl-sn-glycerol 3-phosphate + Triacylglycerol (18:0/18:1(9Z)/18:1(11Z)) = 1,2-Diacyl-sn-glycerol (1-octadecanoyl,2-(9Z)-octadecenoyl, 18:0/18:1(9Z)) + 1-hexadecanoyl,2-(11Z)-octadecenoyl-sn-glycerol 3-phosphate
